sintGEM: Tryptophan metabolism
Organism: Sungouiella intermedia
23 reactions and 16 genes.

1. acetyl-CoA C-acetyltransferase (r_0103), EC 2.3.1.9
   2 acetyl-CoA <=> acetoacetyl-CoA + CoA  (cytoplasm)
   Genes: YPL028W [Seq_639]
   MetaNetX MNXR95194

2. acetyl-CoA C-acetyltransferase (r_0104), EC 2.3.1.9
   2 acetyl-CoA <=> acetoacetyl-CoA + CoA  (mitochondrion)
   Genes: YPL028W [Seq_639]
   MetaNetX MNXR95194

3. aldehyde dehydrogenase (acetylaldehyde, NAD) (r_0174), EC 1.2.1.5
   acetaldehyde + H2O + NAD => acetate + 2 H+ + NADH  (mitochondrion)
   Genes: YER073W [Seq_3997]
   Evidence: PMID 15256563
   KEGG R00710; MetaNetX MNXR95749

4. aldehyde dehydrogenase (acetylaldehyde, NADP) (r_0175), EC 1.2.1.5
   acetaldehyde + H2O + NADP(+) => acetate + 2 H+ + NADPH  (mitochondrion)
   Genes: YER073W [Seq_3997]
   Evidence: PMID 15256563
   KEGG R00711; MetaNetX MNXR95750

5. aldehyde dehydrogenase (indole-3-acetaldehyde, NAD) (r_0176), EC 1.2.1.5
   H2O + indol-3-ylacetaldehyde + NAD => 2 H+ + indole-3-acetate + NADH  (mitochondrion)
   Genes: YER073W [Seq_3997]
   KEGG R02678; MetaNetX MNXR95744

6. aldehyde dehydrogenase (indole-3-acetaldehyde, NADP) (r_0178), EC 1.2.1.5
   H2O + indol-3-ylacetaldehyde + NADP(+) => 2 H+ + indole-3-acetate + NADPH  (mitochondrion)
   Genes: YER073W [Seq_3997]
   Evidence: PMID 9675847
   MetaNetX MNXR95746

7. Aminobutyraldehyde dehydrogenase (r_0201), EC 1.2.1.5
   4-aminobutanal + H2O + NAD => gamma-aminobutyrate + 2 H+ + NADH  (mitochondrion)
   Genes: YER073W [Seq_3997]
   KEGG R02549; MetaNetX MNXR95191

8. catalase (r_0256), EC 1.11.1.6
   2 hydrogen peroxide => 2 H2O + oxygen  (peroxisome)
   Genes: YDR256C [Seq_5520]
   Evidence: PMID 9931255
   MetaNetX MNXR96455

9. kynureninase (r_0670), EC 3.7.1.3
   H2O + L-kynurenine => anthranilate + H+ + L-alanine  (cytoplasm)
   Genes: YLR231C [Seq_1295]
   Evidence: PMID 12062417
   KEGG R00987; MetaNetX MNXR100946

10. kynurenine aminotransferase (r_2112), EC 2.6.1.7
   L-kynurenine + pyruvate <=> L-alanine + kynurenic acid  (cytoplasm)
   Genes: YJL060W [Seq_650]
   Evidence: PMID 18205391
   KEGG R01959; MetaNetX MNXR99596

11. kynurenine 3-monooxygenase (r_0671), EC 1.14.13.9
   H+ + L-kynurenine + NADPH + oxygen => 3-hydroxy-L-kynurenine + H2O + NADP(+)  (cytoplasm)
   Genes: YBL098W [Seq_1472]
   Evidence: PMID 12062417
   KEGG R01960; MetaNetX MNXR100947

12. 3-hydroxy-L-kynurenine hydrolase (r_0045), EC 3.7.1.3
   3-hydroxy-L-kynurenine + H2O => 3-hydroxyanthranilate + L-alanine  (cytoplasm)
   Genes: YLR231C [Seq_1295]
   KEGG R02668; MetaNetX MNXR100656

13. 3-hydroxyanthranilate 3,4-dioxygenase (r_0058), EC 1.13.11.6
   3-hydroxyanthranilate + oxygen => 2-amino-3-carboxymuconate-6-semialdehyde + H+  (cytoplasm)
   Genes: YJR025C [Seq_2215]
   Evidence: PMID 9539135
   MetaNetX MNXR94889

14. aldehyde dehydrogenase (acetaldehyde, NADP) (r_0173), EC 1.2.1.4
   acetaldehyde + H2O + NADP(+) => acetate + 2 H+ + NADPH  (cytoplasm)
   Genes: YER073W [Seq_3997]
   Evidence: PMID 15256563
   KEGG R00711; MetaNetX MNXR95750

15. aldehyde dehydrogenase (indole-3-acetaldehyde, NADP) (r_0177), EC 1.2.1.4
   H2O + indol-3-ylacetaldehyde + NADP(+) => 2 H+ + indole-3-acetate + NADPH  (cytoplasm)
   Genes: YER073W [Seq_3997]
   MetaNetX MNXR95746

16. L-tryptophan:oxygen 2,3-oxidoreductase (decyclizing) (r_0694), EC 1.13.11.52
   L-tryptophan + oxygen => N-formyl-L-kynurenine  (cytoplasm)
   Genes: YJR078W [Seq_4619]
   Evidence: PMID 12062417
   KEGG R00678; MetaNetX MNXR104944

17. 2-aminoadipate transaminase (r_0018), EC 2.6.1.39, 2.6.1.57, 2.6.1.7
   2-oxoadipic acid + L-glutamate <=> 2-oxoglutarate + L-2-aminoadipate  (cytoplasm)
   Genes: YER152C [Seq_3845] or YGL202W [Seq_4947] or YJL060W [Seq_650]
   Evidence: PMID 10714900, 19342587
   KEGG R01939; MetaNetX MNXR95160

18. phenylalanine transaminase (r_0851), EC 2.6.1.39, 2.6.1.57
   2-oxoglutarate + L-phenylalanine <=> keto-phenylpyruvate + L-glutamate  (cytoplasm)
   Genes: YGL202W [Seq_4947]
   Evidence: PMID 9491082, 9491083
   KEGG R00694; MetaNetX MNXR102631

19. tyrosine transaminase (r_1063), EC 2.6.1.39, 2.6.1.57
   3-(4-hydroxyphenyl)pyruvate + L-glutamate <=> 2-oxoglutarate + L-tyrosine  (cytoplasm)
   Genes: YGL202W [Seq_4947]
   Evidence: PMID 9491082, 9491083
   KEGG R00734; MetaNetX MNXR105000

20. tryptophan transaminase (r_1056), EC 2.6.1.39, 2.6.1.57
   2-oxoglutarate + L-tryptophan => indole-3-pyruvate + L-glutamate  (cytoplasm)
   Genes: YGL202W [Seq_4947]
   Evidence: PMID 9491082, 9491083
   KEGG R00684; MetaNetX MNXR104947

21. glycine-cleavage complex (lipoamide) (r_0505), EC 1.2.4.2, 1.4.4.2, 1.8.1.4, 2.1.2.10, 2.3.1.61
   dihydrolipoamide + NAD => H+ + lipoamide + NADH  (mitochondrion)
   Genes: (YAL044C [Seq_3000] and YDR019C [Seq_5046] and YFL018C [Seq_5119] and YMR189W [Seq_1684]) or (YDR148C [Seq_3016] and YFL018C [Seq_5119] and YIL125W [Seq_4922])
   KEGG R01698; MetaNetX MNXR100066

22. oxoglutarate dehydrogenase (lipoamide) (r_0832), EC 1.2.4.2, 1.8.1.4, 2.3.1.61
   2-oxoglutarate + H+ + lipoamide => CO2 + S(8)-succinyldihydrolipoamide  (mitochondrion)
   Genes: YDR148C [Seq_3016] and YFL018C [Seq_5119] and YIL125W [Seq_4922]
   Evidence: PMID 10224250
   MetaNetX MNXR95657

23. oxoglutarate dehydrogenase (dihydrolipoamide S-succinyltransferase) (r_0831), EC 1.2.4.2, 1.8.1.4, 2.3.1.61
   CoA + S(8)-succinyldihydrolipoamide => dihydrolipoamide + succinyl-CoA  (mitochondrion)
   Genes: YDR148C [Seq_3016] and YFL018C [Seq_5119] and YIL125W [Seq_4922]
   Evidence: PMID 2178788
   MetaNetX MNXR95656